# ScrR - Alteromonadales

Organism: Alteromonadales
Source: RegPrecise 3
Regulator type: Transcription factor
Regulation mode: repressor
Genomes: Pseudoalteromonas tunicata D2 (4 genes); Alteromonadales bacterium TW-7 (4 genes); Glaciecola sp. HTCC2999 (10 genes); Alteromonas macleodii 'Deep ecotype' (5 genes); Pseudoalteromonas atlantica T6c (5 genes)
Most common sites: TATCTTAATCGATTAAGATT, AATCTTAATCGATTAAGATA, TAACTTAATCGATTAAGAAG, TTACTTAATCGATTAAGTAA, AATCTTAATCGTTTAAGTTT, ACCCTTAATCGATTAAGTTT

Regulated gene orthologs, most conserved first:
- scrP (Sucrose phosphorylase (EC 2.4.1.7)): 4 of 5 genomes (PTD2_22187, ATW7_02152, GHTCC_010100011053, MADE_01971)
- scrT (Predicted sucrose permease, MFS family, FucP subfamily): 4 of 5 genomes (PTD2_22192, ATW7_02147, MADE_00677, Patl_3819)
- omp(Scr) (Predicted sucrose-specific TonB-dependent receptor): 3 of 5 genomes (PTD2_22197, ATW7_02142, MADE_02625)
- scrR (Transcriptional regulator for sucrose utilization, LacI family): 3 of 5 genomes (GHTCC_010100004760, MADE_02629, Patl_3821)
- scrK (Fructokinase (EC 2.7.1.4)): 2 of 5 genomes (PTD2_22202, ATW7_02137)
- ams (Amylosucrase (EC 2.4.1.4)): 2 of 5 genomes (MADE_00676, Patl_3820)
- GHTCC_010100010863 (putative sugar transport protein): 1 of 5 genomes (GHTCC_010100010863)
- ogl (putative oligo-1,6-glucosidase): 1 of 5 genomes (GHTCC_010100010858)
- omp(Scr)2 (Predicted sucrose-specific TonB-dependent receptor): 1 of 5 genomes (GHTCC_010100001240)
- trpH2 (tryptophan halogenase): 1 of 5 genomes (GHTCC_010100001235)
- trpH (tryptophan halogenase): 1 of 5 genomes (GHTCC_010100001230)
- Patl_3822 (Predicted sucrose transporter): 1 of 5 genomes (Patl_3822)
- scrB (Sucrose-6-phosphate hydrolase (EC 3.2.1.26)): 1 of 5 genomes (Patl_3823)

Biological process: Sucrose utilization
Effector: Sucrose
Regulator family: LacI
